Tnp2 (MGI:MGI:98785)
Organism: Mus musculus
Type: Gene Ontology causal activity model

Annotated activities:
- Tnp2 acts causally upstream of or within binding of sperm to zona pellucida [genetic interaction: PMID 15685642]
- Tnp2 acts causally upstream of or within spermatogenesis [mutant phenotype: PMID 11385107]
- Tnp2 acts causally upstream of or within acrosome reaction [mutant phenotype: PMID 11385107]
- Tnp2 acts causally upstream of or within flagellated sperm motility [genetic interaction: PMID 15051954]
- Tnp2 acts causally upstream of or within penetration of zona pellucida [mutant phenotype: PMID 11385107]
Other statements:
- Tnp2 (located in male germ cell nucleus) [author statement supported by traceable reference: PMID 11385107]
- Tnp2 (located in nucleus (part of spermatid)) [direct assay: PMID 17261847]
- Tnp2 (located in nucleus (part of testis; part of spermatid)) [direct assay: PMID 14680821]
- Tnp2 (located in nucleus) [direct assay: PMID 10369260]